The Resistance-Nodulation-Cell Division (RND) Superfamily (TC 2.A.6) (part 1 of 3)

Transporter Classification Database family. Class 2: Electrochemical Potential-driven Transporters; subclass 2.A: Porters (uniporters, symporters, antiporters). Superfamily: Resistance-Nodulation-Cell Division (RND) Superfamily. 142 transport systems.

Subfamily 2.A.6.1: The Heavy Metal Efflux (HME) Family

2.A.6.1.1  Heavy metal efflux pump (Ni2+ and Co2+)
Example: CnrA of Ralstonia metallidurans (P37972) [Gram-negative bacteria]
Substrates: cobalt(2+), nickel(2+)
Protein: cnrA (P37972) - Nickel and cobalt resistance protein CnrA - Cupriavidus metallidurans (strain ATCC 43123 / DSM 2839 / NBRC 102507 / CH34) (Ralstonia metallidurans) - 12 TMS - Cell inner membrane / Multi-pass membrane protein
PMIDs: 8380802, 10671463
Pfam: PF00873

2.A.6.1.2  Heavy metal efflux pump (Co2+; Zn2+; Cd2+) Gram-negative bacteria CzcA of Ralstonia eutropha
Substrates: cadmium(2+), cobalt(2+), zinc(2+)
Proteins: czcA (P13511) - Cobalt-zinc-cadmium resistance protein CzcA - Cupriavidus metallidurans (strain ATCC 43123 / DSM 2839 / NBRC 102507 / CH34) (Ralstonia metallidurans) - 12 TMS - Cell inner membrane / Multi-pass membrane protein; czcB (P13510) - Cobalt-zinc-cadmium resistance protein CzcB - Cupriavidus metallidurans (strain ATCC 43123 / DSM 2839 / NBRC 102507 / CH34) (Ralstonia metallidurans)
PMIDs: 2678100, 7766206
Pfam: PF00873

2.A.6.1.3  Silver ion (Ag+)-specific efflux pump Gram-negative bacteria SilA of Salmonella typhimurium
Substrates: silver(1+)
Protein: silA (Q9ZHC9) - Putative cation efflux system protein SilA - Salmonella typhimurium - 12 TMS - Cell inner membrane / Multi-pass membrane protein
PMIDs: 9930866
Pfam: PF00873

2.A.6.1.4  Cu+/Ag+ efflux pump, CusABCF (may pump ions from the periplasm to the external medium); CusF is a periplasmic Cu+/Ag+ binding receptor essential for full resistance (Franke et al., 2003). Bagai et al. (2007) reported that CusB (MFP) binds one molecule of Ag+ or Cu+ via four conserved methionines and induces a substrate-linked conformational change (Bagai et al., 2007). The crystal structure of CusB is available (Su et al., 2009). The metal-binding methionines play a role in restricting the substrates to monovalent heavy metals (Conroy et al., 2010).
Example: CusCFBA of E. coli: CusA (RND) CusB (MFP) CusC (OMF) CusF (BP) [Gram-negative bacteria]
Substrates: copper(1+), silver(1+)
Proteins: cusA (P38054) - Cation efflux system protein CusA - Escherichia coli (strain K12) - 12 TMS - Cell inner membrane / Multi-pass membrane protein; cusF (P77214) - Cation efflux system protein CusF - Escherichia coli (strain K12) - Periplasm; cusB (P77239) - Cation efflux system protein CusB - Escherichia coli (strain K12) - 1 TMS - Cell inner membrane / Multi-pass membrane protein
Structures: 3H94, 3H9I, 3H9T, 1ZEQ, 2QCP, 2VB2, 2VB3, 3E6Z, 3K07, 3K0I, 3KSO, 3KSS, 3NE5, 3T51, 3T53, 3T56, 4DNR, 4DNT, 4DOP, 3OOC, 3OPO, 3OW7
PMIDs: 8905232, 9278503, 16738553, 1711024, 7984428, 11004187, 11399769, 11283292, 12813074
Pfam: PF00873, PF11604

2.A.6.1.5  The Zn2+, Cd2+, Pb2+ exporter, CzcCBA1 (induced by Zn2+, Cd2+, Pb2+, Ni2+, Co2+ and Hg2+ (Leedjarv et al., 2007))BacteriaCzcCBA1 of Pseudomonas putida CzcA1 (RND) (Q88RT6) CzcB1 (MFP) (Q88RT5) CzcC1 (OMF) (Q88RT4)
Substrates: cadmium(2+), lead(2+), zinc(2+)
Proteins: Q88RT4 - CzcC1 aka PP_0045 - Pseudomonas putida (strain KT2440) - 1 TMS - Secreted; Q88RT5 - Length: - Pseudomonas putida; Q88RT6 - CzcA1 aka PP_0043 - Pseudomonas putida (strain KT2440) - 12 TMS - Secreted
PMIDs: 12534463
Pfam: PF00873, PF00529, PF02321

2.A.6.1.6  The Zn2+-specific exporter, ZneABC. The ZneB MFP plays an active role in substrate efflux through metal binding and release. Its 2.8 Å structure is available (De Angelis et al., 2010).
Example: ZneABC of Cupriavidus (Ralstonia) metallidurans (eutrophus or eutropha) ZneC (DMF) (Q1LCD9) ZneA (RND) (Q1LCD8) ZneB (MFP) (Q1LCD7) [Proteobacteria]
Substrates: zinc(2+), hydron
Proteins: Q1LCD9 - Heavy metal cation tricomponent efflux outer membrane porin ZneC (CzcC-like) - Ralstonia metallidurans (strain CH34 / ATCC 43123 / DSM 2839) - 3 TMS; Q1LCD8 - Heavy metal cation tricomponent efflux pump ZneA(CzcA-like) - Ralstonia metallidurans (strain CH34 / ATCC 43123 / DSM 2839) - 12 TMS; Q1LCD7 - Membrane fusion protein (MFP-RND) heavy metal cation tricomponent efflux HmxB (CzcB-like) - Ralstonia metallidurans (strain CH34 / ATCC 43123 / DSM 2839) - 1 TMS
Structures: 3LNN, 4K0E, 4K0J
PMIDs: 20534468
Pfam: PF02321, PF00873

2.A.6.1.7  Putative Zn2+ exporter, Cus1ABC (induced by Zn2+; Moraleda-Muñoz et al., 2010)
Example: Cus1ABC of Myxococcus xanthus Cus1A (RND) (Q1DDM9) Cus1B (MFP) (Q1DDM8) Cus1C (OMF) (Q1DDM7) [δ-Proteobacteria]
Substrates: zinc(2+)
Proteins: Q1DDM9 - Heavy metal efflux pump, CzcA family - Myxococcus xanthus (strain DK 1622) - 8 TMS; MXAN_RS04730 (Q1DDM8) - Heavy metal efflux transporter, RND family, MFP subunit - Myxococcus xanthus (strain DK 1622); MXAN_RS04735 (Q1DDM7) - Putative cobalt-zinc-cadmium resistance protein - Myxococcus xanthus (strain DK 1622)

2.A.6.1.8  Putative Cu2+ exporter, Cus2ABC (induced by Cu2+; Moraleda-Muñoz et al., 2010)
Example: Cus2ABC of Myxococcus xanthus Cus2A (RND) (Q1DDM4) Cus2B (MFP) (Q1DDM3) Cus2C (OMF) (Q1DDM2) [δ-Proteobacteria]
Substrates: copper(2+)
Proteins: MXAN_RS04750 (Q1DDM4) - Cation efflux system protein CusA - Myxococcus xanthus (strain DK 1622) - 12 TMS; Q1DDM3 - Cation efflux system protein CusB - Myxococcus xanthus (strain DK 1622); MXAN_RS04760 (Q1DDM2) - Cation efflux system protein CusC - Myxococcus xanthus (strain DK 1622) - 1 TMS

2.A.6.1.9  Putative heavy metal (Me2+) exporter, Czc1ABC (induced by heavy metals, but not Cu2+; Moraleda-Muñoz et al., 2010)
Example: Czc1ABC of Myxococcus xanthus Czc1A (RND) (Q1D6S7) Czc1B (MFP) (Q1D6S8) Czc1C (OMF) (Q1D6S9) [α-Proteobacteria]
Substrates: metal cation
Proteins: MXAN_RS16720 (Q1D6S7) - Heavy metal efflux pump, CzcA family - Myxococcus xanthus (strain DK 1622) - 9 TMS; MXAN_RS16715 (Q1D6S8) - Putative lipoprotein - Myxococcus xanthus (strain DK 1622); Q1D6S9 - Putative uncharacterized protein - Myxococcus xanthus (strain DK 1622)

2.A.6.1.10  Putative Cu2+ exporter, Czc2ABC. (induced by Cu2+ and other heavy metal ions; Moraleda-Muñoz et al., 2010)
Example: Czc2AB of Myxococcus xanthus Czc2A (RND) (Q1D665) Czc2B (MFP) (Q1D664) [δ-Proteobacteria]
Substrates: copper(2+)
Proteins: MXAN_RS17805 (Q1D665) - Heavy metal efflux pump, CzcA family - Myxococcus xanthus (strain DK 1622) - 9 TMS; MXAN_RS17810 (Q1D664) - Putative cation efflux system protein czcB - Myxococcus xanthus (strain DK 1622)

2.A.6.1.11  Putative metal ion exporter (induced by starvation; Moraleda-Muñoz et al., 2010)
Example: Czc3ABC of Myxococcus xanthus Czc3A (RND) (Q1CVN2) Czc3B (MFP) (Q1CVN1) Czc3C (OMF) (Q1CVN0) [δ-Proteobacteria]
Substrates: metal cation
Proteins: MXAN_RS35945 (Q1CVN2) - Outer membrane efflux protein - Myxococcus xanthus (strain DK 1622); MXAN_RS35950 (Q1CVN1) - Heavy metal efflux pump, CzcA family - Myxococcus xanthus (strain DK 1622) - 11 TMS; MXAN_RS35955 (Q1CVN0) - Putative cobalt-zinc-cadmium resistance protein - Myxococcus xanthus (strain DK 1622)

2.A.6.1.12  NccABC Ni2 ,Co2 , Cd2 resistance efflux pump (Schmidt and Schlegel, 1994).
Example: NccABC of Alcaligenes xylosoxidans NccA (RND) (Q44586) NccB (MFP) (Q44585) NccC (OMF) (Q44584) [Gram-negative bacteria]
Substrates: cadmium(2+), cobalt(2+), nickel(2+)
Proteins: nccC (Q44584) - Nickel-cobalt-cadmium resistance protein NccC - Alcaligenes xylosoxydans xylosoxydans (Achromobacter xylosoxidans); nccB (Q44585) - Nickel-cobalt-cadmium resistance protein NccB - Alcaligenes xylosoxydans xylosoxydans (Achromobacter xylosoxidans) - 1 TMS; nccA (Q44586) - Nickel-cobalt-cadmium resistance protein NccA - Alcaligenes xylosoxydans xylosoxydans (Achromobacter xylosoxidans) - 12 TMS - Cell membrane / Multi-pass membrane protein

2.A.6.1.13  CzrABC Cd2+, Zn2+ resistance efflux pump (Hassan et al., 1999).
Example: CzrABC of Pseudomonas aeruginosa CzrA (RND) (Q9RLI8) CzrB (MFP) (Q9RLI9) CzrC (OMF) (Q9RLJ0) [Gram-negative bacteria]
Substrates: cadmium(2+), zinc(2+)
Proteins: Q9RLI8 - CzrA protein - Pseudomonas aeruginosa - 12 TMS; Q9RLI9 - CzrB protein - Pseudomonas aeruginosa; Q9RLJ0 - CzrC protein - Pseudomonas aeruginosa

2.A.6.1.14  CznABC Cd2+, Zn2+, Ni2+ resistance efflux pump. Required for urea modulation and gastric colonization (Stähler et al., 2006).
Example: CznABC of Helicobacter pylori CznA (RND) (O25622) CznB (MFP) (O25623) CznC (OMF) (O25624) [Gram-negative bacteria]
Substrates: cadmium(2+), nickel(2+), zinc(2+)
Proteins: O25622 - Cation efflux system protein (CzcA) - Helicobacter pylori (strain ATCC 700392 / 26695) - 12 TMS; O25623 - Nickel-cobalt-cadmium resistance protein (NccB) - Helicobacter pylori (strain ATCC 700392 / 26695); O25624 - Putative uncharacterized protein - Helicobacter pylori (strain ATCC 700392 / 26695)

2.A.6.1.15  The CzrCBA operon is induced by Cd2+ and Zn2+. CzrCBA transports Cd2+, Zn2+, and Co2+ but not Ni2+ (Valencia et al., 2013, in press).
Example: CzrCBA of Caulobacter crescentus NA1000 CzrA (RND) (B8H146) CzrB (MFP) (B8H144) CzrC (OMF) (B8H143) [Bacteria]
Substrates: cadmium(2+), cobalt(2+), zinc(2+)
Proteins: B8H146 - AcrB-family cation/multidrug efflux pump - Caulobacter crescentus (strain NA1000 / CB15N) - 9 TMS; B8H144 - Nickel-cobalt-cadmium resistance protein nccB - Caulobacter crescentus (strain NA1000 / CB15N) - 1 TMS; B8H143 - Nickel-cobalt-cadmium resistance protein nccC - Caulobacter crescentus (strain NA1000 / CB15N) - 1 TMS

2.A.6.1.16  The NczCBA operon is induced maximally by Ni2+ and Co2+, moderately by Zn2+ but not by Cd2+. NczCBA transports Ni2+ Co2+ and probably Zn2+ (Valencia et al., 2013, in press).
Example: NczCBA of Caulobacter crescentus NA1000 NczA (RND) (B8GZE9) NczB (MFP) (B8GZE8) NczC (OMF) (B8GZE7) [Bacteria]
Substrates: cadmium(2+), cobalt(2+), nickel(2+), zinc(2+)
Proteins: B8GZE9 - Cobalt-zinc-cadmium resistance protein czcA - Caulobacter crescentus (strain NA1000 / CB15N) - 12 TMS; B8GZE8 - Cobalt-zinc-cadmium resistance protein czcB - Caulobacter crescentus (strain NA1000 / CB15N); B8GZE7 - Cobalt-zinc-cadmium resistance protein czcC - Caulobacter crescentus (strain NA1000 / CB15N) - 1 TMS

2.A.6.1.17  Zn2 exporter, ZniA. Functions with an MFP and an OMF (Nies,2013, in Microbial Efflux Pumps, EW Yu, Q Zhang and MH Brown, editors, Caister Acadmic Press, 2013).
Example: ZniA of Cupriavidus metallidurans [Proteobacteria]
Substrates: zinc(2+)
Protein: Q1LCE8 - Heavy metal cation tricomponent efflux efflux pump ZniA (CzcA-like) - Ralstonia metallidurans (strain CH34 / ATCC 43123 / DSM 2839) - 12 TMS

2.A.6.1.18  Ni2 , Co2 exporter, NimA. Functions with an MFP and an OMF (Nies, 2013, in Microbial Efflux Pumps, EW Yu, Q Zhang and MH Brown, editors, Caister Acadmic Press, 2013).
Example: NimA of Cupriavidus metallidurans 2.A.6.2: The (Largely Gram-negative Bacterial) Hydrophobe/Amphiphile Efflux-1 (HAE1) Family [Proteobacteria]
Substrates: cobalt(2+), nickel(2+)
Protein: L2EKL8 - Heavy metal efflux pump CzcA - Cupriavidus sp. HMR-1 - 11 TMS

2.A.6.1.19  Co2+/Zn2+/Cd2+ resistance RND protein of 1060 aas and 12 TMSs, CzcA. It seems to play a role in Pb2+ export (Sun et al. 2024).
Example: CzcA of Stenotrophomonas rhizophila [Bacteria, Pseudomonadati, Pseudomonadota]
Substrates: cadmium(2+), cobalt(2+), zinc(2+)
Protein: ROP76124.1 - cobalt-zinc-cadmium resistance protein CzcA - Stenotrophomonas rhizophila - 12 TMS

2.A.6.1.20  Heavy metal RND transporter of 1056 aas and 12 TMSs.
Example: 2.A.6.2: The (Largely Gram-negative Bacterial) Hydrophobe/Amphiphile Efflux-1 (HAE1) Family [None, Pseudomonadati, Bacteroidota, RND transporter of Cloacibacterium rupense]
Protein: wp_188617613

Subfamily 2.A.6.2: The (Largely Gram-negative Bacterial) Hydrophobe/Amphiphile Efflux-1 (HAE1) Family

2.A.6.2.1  Multidrug (acriflavin, doxorubicin, ethidium, rhodamine 6G, SDS, deoxycholate) resistance pump [required for normal chromosomal condensation and segregation as well as cell division] (Lau and Zgurskaya, 2005)Gram-negative bacteria AcrEF (EnvCD) of E. coli AcrE (MFP) (P24180) AcrF (EnvD) (RND) (P24181)
Substrates: rhodamine 6G, 3,6-diamino-10-methylacridinium chloride, deoxycholate, doxorubicin, ethidium
Protein: acrF (P24181) - Multidrug export protein AcrF - Escherichia coli (strain K12) - 12 TMS - Cell inner membrane / Multi-pass membrane protein
PMIDs: 1720861, 8407802, 9278503, 16738553, 15919996
Pfam: PF00873

2.A.6.2.2  Multidrug/dye/detergent/bile salt/organic solvent resistance pump (substrates include: chloramphenicol, tetracycline, erythromycin, nalidixic acid, fusidic acid, fluoroquinolones, lipophilic β-lactams, norfloxacin, doxorubicin, novobiocin, rifampin, trimethoprim, acriflavin, crystal violet, ethidium, disinfectants rhodamine-6G, TPP, benzalkonium, SDS, Triton X-100, deoxycholate/bile salts/organic solvents (alkanes), growth inhibitory steroid hormones (estradiola and progesterone), and phospholipids) (Elkins and Mullis, 2006) (Lateral entry of substrate from the lipid bilayer into AcrB and its homologues has been proposed.) (Yu et al., 2003) [Asymmetric trimer structure: Seeger et al., 2006]. Structure of a complex with YajC known (Törnroth-Horsefield et al., 2007). A covalently linked trimer of AcrB provides evidence for a peristaltic pump, alternative access, rotation mechanism (Takatsuka and Nikaido, 2009;Nikaido and Takatsuka, 2009; Pos, 2009) Further evidence for a rotatory mechanisms stems from kinetic analyses for cephalosporin efflux which can exhibit positive cooperativity (Nagano and Nikaido, 2009). May also export signaling molecules for cell-cell communication (Yang et al., 2006).
Example: AcrAB of E. coli AcrA (MFP) (P31223) AcrB (RND) (P31224) [Gram-negative bacteria]
Substrates: phospholipid, bile acid, ethidium, steroid hormone, disinfectant, detergent, drug, dye
Proteins: acrB (P31224) - Multidrug efflux pump subunit AcrB - Escherichia coli (strain K12) - 12 TMS; acrZ (P0AAW9) - Multidrug efflux pump accessory protein AcrZ - Escherichia coli (strain K12) - 1 TMS - Cell inner membrane / Single-pass membrane protein
Structures: 1IWG, 1OY6, 1OY8, 1OY9, 1OYD, 1OYE, 1T9T, 1T9U, 1T9V, 1T9W, 1T9X, 1T9Y, 2DHH, 2DR6, 2DRD, 2GIF, 2HQC, 2HQD, 2HQF, 2HQG, 2HRT, 2I6W, 2J8S, 2RDD, 2W1B, 3D9B, 4C48, 3AOA, 3AOB, 3AOC, 3AOD, 3NOC, 3NOG, 3W9H, 4CDI, 4DX5, 4DX6, 4DX7, 4K7Q, 4U8V, 4U8Y, 4U95, 4U96, 4ziv, 4ziw, 5NG5, 4ZIT, 4ZJL, 4ZJO, 4ZJQ, 4ZLJ, 4ZLL, 4ZLN, 5EN5, 5ENO, 5ENP, 5ENQ, 5ENR, 5ENS, 5ENT, 5JMN, 5NC5, 5O66, 5V5S, 5YIL, 6BAJ, 6CSX, 6Q4N, 6Q4O, 6Q4P, 6SGR, 6SGS, 6SGT, 6SGU
PMIDs: 8407802, 9278503, 16738553, 7651136, 10920254, 16079137, 15919996, 12374972, 12738864, 16915237, 16946072, 17194213
Pfam: PF00873

2.A.6.2.3  Isoflavenoid efflux pump, IfeB Gram-negative bacteria IfeB of Agrobacterium tumefaciens
Substrates: isoflavonoid
Protein: O68441 - IfeB* - Agrobacterium radiobacter - 12 TMS - Cell inner membrane / Multi-pass membrane protein
PMIDs: 9620959
Pfam: PF00873

2.A.6.2.4  The multidrug resistance pump, AdeDE (exports amikacin, ceftazidime, chloramphenicol, ciprofloxacin, erythromycin, ethidium bromide, meropenem, rifampin, and tetracycline) (Chau et al., 2004).
Example: AdeD (Q67GM1) AdeE (Q8GKU1) [Gram negative bacteria, AdeDE of Acinetobacter sp. 4356]
Substrates: ethidium bromide, rifampicin, ciprofloxacin, amikacin, chloramphenicol, ceftazidime, meropenem, tetracycline, erythromycin A
Proteins: Q67GM1 - AdeD - Acinetobacter sp. 4365; Q8GKU1 - AdeE - Acinetobacter sp. 4365 - 12 TMS
PMIDs: 15388479
Pfam: PF00529, PF00873

2.A.6.2.5  Fatty acid; bile salt; gonadal steroid; antibacterial peptide efflux pump, MtrCDE (Kamal et al., 2007). Gram-negative bacteria MtrCDE of Neisseria gonorrhoeae: MtrC (MFP) (P43505) MtrD (RND) (Q51073) MtrE (OMF) (Q51006)
Substrates: fatty acid, bile acid
Proteins: mtrC (P43505) - Membrane fusion protein MtrC - Neisseria gonorrhoeae - Cell inner membrane / Lipid-anchor; Q51006 - MtrE - Neisseria gonorrhoeae - 3 TMS - Mitochondrion membrane / Multi-pass membrane protein; Q51073 - MtrD - Neisseria gonorrhoeae - 12 TMS
Structures: 4MT0, 5U1A, 5U1B
PMIDs: 9245801, 9245802, 8196548
Pfam: PF00873, PF02321, PF00529

2.A.6.2.6  Multiple drug; N-(3-oxododecanoyl)- L-homoserine lactone autoinducer efflux pump, MexB (functions with MexA (an MFP, 8.A.1) and OprM (an OMF, 1.B.17). All three interact with each other. MexA promotes assembly and stability of the complex (Nehme and Poole, 2007)). Exports β-lactams, fluoroquinolones, tetracycline, macrolides, chloramphenicol, biocides, and a toxic indole compound, CBR-4830, that targets the MreB actin (Robertson et al., 2007). Confers tolerance to tea tree oil and its monoterpene components Terpinen-4-ol, 1,8-cineole and α-terpineol (Papadopoulos et al., 2008) as well as the antimicrobial peptide, colistin (Pamp et al., 2008) (Mao et al., 2002; Poole, 2008). The crystal structure has been solved at 3.0Å resolution (Sennhauser et al., 2009).
Example: MexB of Pseudomonas aeruginosa [Gram-negative bacteria]
Substrates: colistin, chloramphenicol, beta-lactam, acrolein, tetracycline, 4-terpineol, 1,8-cineole, fluoroquinolone antibiotic, macrolide
Proteins: mexB (P52002) - Multidrug resistance protein MexB - Pseudomonas aeruginosa (strain ATCC 15692 / DSM 22644 / CIP 104116 / JCM 14847 / LMG 12228 / 1C / PRS 101 / PAO1) - 12 TMS - Cell inner membrane / Multi-pass membrane protein; mexA (P52477) - Multidrug resistance protein MexA - Pseudomonas aeruginosa (strain ATCC 15692 / DSM 22644 / CIP 104116 / JCM 14847 / LMG 12228 / 1C / PRS 101 / PAO1)
Structures: 2V50, 3W9I, 3W9J, 1T5E, 1VF7, 2V4D, 4DK1, 6IIA, 6IOK, 6IOL
PMIDs: 7968531, 10984043, 9989496, 15253424, 8226684, 8540696, 9603892, 10187844
Pfam: PF00873

2.A.6.2.7  Multidrug efflux pump, AcrD (exports aminoglycosides (amikacin, gentamicin, neomycin, kanamycin and tobramycin) as well as anionic detergents (SDS and deoxycholate) and growth inhibitory steroid hormones (estradiol and progesterone)(Elkins and Mullis, 2006)) (exports aminoglycosides from the periplasm as well as the cytoplasm) (Aires and Nikaido, 2005). (Also contributes to copper and zinc resistance; regulation is mediated by BaeSR, and indole, Cu2+ and Zn2+ induce (Nishino et al., 2007))Gram-negative bacteria AcrD of E. coli (P24177)
Substrates: copper(2+), zinc(2+), sodium dodecyl sulfate, deoxycholate, L-cysteine, amikacin, amino cyclitol glycoside, gentamycin, kanamycin, tobramycin, neomycin, 17beta-estradiol, progesterone
Protein: acrD (P24177) - Probable aminoglycoside efflux pump - Escherichia coli (strain K12) - 12 TMS - Cell inner membrane / Multi-pass membrane protein
PMIDs: 9205837, 9278503, 16738553, 1644752, 10692383, 15919996
Pfam: PF00873

2.A.6.2.8  Multidrug efflux pump, ArpB (exports tetracycline, chloramphenicol, carbenicillin, streptomycin, erythromycin, novobiocin, etc.) Gram-negative bacteria ArpB of Pseudomonas putida
Substrates: chloramphenicol, carbenicillin, novobiocin, tetracycline, streptomycin, erythromycin A
Protein: arpB (Q9KJC2) - Antibiotic efflux pump membrane transporter ArpB - Pseudomonas putida (Arthrobacter siderocapsulatus) - 12 TMS - Cell inner membrane / Multi-pass membrane protein
PMIDs: 11160799
Pfam: PF00873

2.A.6.2.9  Solvent efflux pump, TtgABC (extrudes toluene, styrene, m-xylene, ethylbenzene and propylbenzene) (Teran et al., 2007).Gram-negative bacteriaTtgABC of Pseudomonas putida: TtgA (Q9WWZ9) TtgB (O52248) TtgC (Q9WWZ8)
Substrates: acetate, styrene, m-xylene, toluene, propylbenzene, alpha-pinene
Proteins: ttgB (O52248) - Toluene efflux pump membrane transporter TtgB - Pseudomonas putida (strain DOT-T1E) - 12 TMS - Cell inner membrane / Multi-pass membrane protein; ttgC (Q9WWZ8) - Toluene efflux pump outer membrane protein TtgC - Pseudomonas putida (strain DOT-T1E) - Cell outer membrane / Lipid-anchor; ttgA (Q9WWZ9) - Toluene efflux pump periplasmic linker protein TtgA - Pseudomonas putida (strain DOT-T1E)
PMIDs: 9642183, 11395460, 14506010
Pfam: PF00873, PF00529, PF02321

2.A.6.2.10  Solvent efflux pump, TtgDEF (extrudes only toluene and styrene) (Teran et al., 2007).Gram-negative bacteriaTtgDEF of Pseudomonas putida: TtgD (Q9KWV5) TtgE (Q9KWV4) TtgF (Q9KWV3)
Substrates: styrene, toluene
Proteins: ttgF (Q9KWV3) - Toluene efflux pump outer membrane protein TtgF - Pseudomonas putida (strain DOT-T1E) - 1 TMS - Cell outer membrane / Lipid-anchor; ttgE (Q9KWV4) - Toluene efflux pump membrane transporter TtgE - Pseudomonas putida (strain DOT-T1E) - 12 TMS - Cell inner membrane / Multi-pass membrane protein; ttgD (Q9KWV5) - Toluene efflux pump periplasmic linker protein TtgD - Pseudomonas putida (strain DOT-T1E) - Cell inner membrane / Lipid-anchor
PMIDs: 10648517, 11251828, 11395460
Pfam: PF00873, PF00529, PF02321

2.A.6.2.11  Solvent and antibiotic efflux pump, TtgGHI (SrpABC) (Kieboom et al. 1998; Terán et al., 2007) (solvents extruded include toluene, styrene, m-xylene, ethylbenzene and propylbenzene) (Teran et al., 2007). TtgGHI is the same as SrpABC (Kieboom et al., 1998)
Example: TtgGHI of Pseudomonas putida TtgG (Q93PU5) TtgH (Q93PU4) TtgI (Q93PU3) [Gram-negative bacteria]
Substrates: styrene, m-xylene, toluene, ethylbenzene, propylbenzene
Proteins: ttgI (Q93PU3) - Toluene efflux pump outer membrane protein TtgI - Pseudomonas putida (strain DOT-T1E) - Cell outer membrane / Lipid-anchor; ttgH (Q93PU4) - Toluene efflux pump membrane transporter TtgH - Pseudomonas putida (strain DOT-T1E) - 12 TMS - Cell inner membrane / Multi-pass membrane protein; ttgG (Q93PU5) - Toluene efflux pump periplasmic linker protein TtgG - Pseudomonas putida (strain DOT-T1E) - Cell inner membrane / Lipid-anchor
PMIDs: 11395460, 12896994
Pfam: PF00873, PF00529, PF02321

2.A.6.2.12  Multidrug/detergent resistance protein YegN (MdtB) of E. coli (exports nalidixic acid, norfloxacin, enoxacin, kanamycin, benzalkonium, SDS and deoxycholate). [It may form a complex with MdtA (an MFP, TC# 8.A.1.6.2) and MdtC (TC# 2.A.6.2.14). Drug resistance may depend on the simultaneous presence of all three proteins; (Baranova and Nikaido, 2002).] (Also contributes to copper and zinc resistance; regulation is mediated by BaeSR, and indole, Cu2+ and Zn2+ induce (Nishino et al., 2007)). MdtB:C stoichiometry = 2:1; MdtB and MdtC may play different roles (Kim et al., 2010).
Example: MdtB (YegN) of E. coli [Bacteria]
Substrates: benzalkonium chloride, sodium dodecyl sulfate, copper cation, zinc ion, deoxycholate, enoxacin, norfloxacin, cloxacillin, nalidixic acid, bile acid, kanamycin
Proteins: mdtB (P76398) - Multidrug resistance protein MdtB - Escherichia coli (strain K12) - 12 TMS - Cell inner membrane / Multi-pass membrane protein; mdtC (P76399) - Multidrug resistance protein MdtC - Escherichia coli (strain K12) - 12 TMS - Cell inner membrane / Multi-pass membrane protein
PMIDs: 12107133, 9097040, 9278503, 16738553, 12107134, 15919996
Pfam: PF00873

2.A.6.2.13  Multidrug/dye/detergent resistance protein, YhiV or MdtF (exports erythromycin, doxorubicin, crystal violet, ethidium, rhodamine 6G, TPP, benzalkonium, SDS, deoxycholate and growth inhibitory steroid hormones (estradiol and progesterone)(Elkins and Mullis, 2006))BacteriaYhiV of E. coli
Substrates: rhodamine 6G, benzalkonium chloride, crystal violet, sodium dodecyl sulfate, deoxycholate, thiamine(1+) diphosphate, doxorubicin, 17beta-estradiol, progesterone, ethidium, erythromycin A
Protein: mdtF (P37637) - Multidrug resistance protein MdtF - Escherichia coli (strain K12) - 12 TMS - Cell inner membrane / Multi-pass membrane protein
PMIDs: 8041620, 9278503, 16738553, 11566977, 11914367, 12399493, 14523115, 12694615, 16079137, 15919996
Pfam: PF00873

2.A.6.2.14  Bile salt exporter, MdtC (YegO) [Acts with MdtA, an MFP (TC #8.A.1) and possibly with MdtB (TC #2.A.6.2.12) to form a heterooligomeric complex with broad specificity.] (Baranova and Nikaido, 2002)BacteriaMdtC (YegO) of E. coli
Substrates: chloramphenicol, tetracycline, amino cyclitol glycoside, diterpene
Proteins: B2FLY3 - Putative multidrug efflux protein, HlyD family - Stenotrophomonas maltophilia (strain K279a); B2FLY4 - Putative drug resistance membrane fusion protein - Stenotrophomonas maltophilia (strain K279a) - 12 TMS; B2FLY6 - Putative outer membrane efflux protein

2.A.6.2.15  Multidrug efflux pump, MexD (exports β-lactams, fluoroquinolones, tetracycline, macrolides, chloramphenicol, biocides, including levofloxacin, carbenicillin, aztreonam, ceftazidime, cefepime, cefoperazone, piperacillin, erythromycin, azithromyein, chloramphenicol, etc.; Mao et al., 2002). Functions with MexC (MFP) and OprJ (OMF) (Mao et al., 2002; Poole, 2008). BacteriaMexD of Pseudomonas aeruginosa
Substrates: dequalinium chloride, levofloxacin, ciprofloxacin, chloramphenicol, beta-lactam, carbenicillin, piperacillin, ceftazidime, cefoperazone, cefepime, aztreonam, tetracycline, tobramycin, fluoroquinolone antibiotic, macrolide, erythromycin A, azithromycin
Proteins: oprJ (Q51397) - Outer membrane protein OprJ - Pseudomonas aeruginosa (strain ATCC 15692 / DSM 22644 / CIP 104116 / JCM 14847 / LMG 12228 / 1C / PRS 101 / PAO1) - 1 TMS; Q51396 - Efflux pump membrane transporter - Pseudomonas aeruginosa - 12 TMS; W6QSL8 - Multidrug resistance protein A - Pseudomonas pseudoalcaligenes (strain CECT 5344) - 1 TMS

2.A.6.2.16  Multidrug efflux pump, MexF (exports fluoroquinolones, chloramphenicol, biocides, xenobiotics and chloramphenicol; functions with MexE (MFP) and OprN (OMF)) (Kohler et al., 1997; Poole, 2008)BacteriaMexF of Pseudomonas aeruginosa (AAG05882)
Substrates: chloramphenicol, acrolein, fluoroquinolone antibiotic
Proteins: mexF (Q9I0Y8) - Multidrug efflux pump subunit MexF - Pseudomonas aeruginosa (strain ATCC 15692 / DSM 22644 / CIP 104116 / JCM 14847 / LMG 12228 / 1C / PRS 101 / PAO1) - 12 TMS - Cell membrane / Multi-pass membrane protein; P95421 - HlyD_D23 domain-containing protein - Pseudomonas aeruginosa - Cell inner membrane / Lipid-anchor; A6V4W8 - Pseudomonas aeruginosa
PMIDs: 10984043
Pfam: PF00873

2.A.6.2.17  Multidrug efflux pump, MexK (exports fluoroquinolones, tetracycline, macrolides, chloramphenicol; biocides, and triclosan [with MexJ but without OprM] as well as tetracycline, erythromycin [requiring both MexJ and OprM]; Chuanchuen et al., 2002). Can function with OpmH (BAC24099) instead of OprM (Poole, 2008).BacteriaMexK of Pseudomonas aeruginosa
Substrates: chloramphenicol, acrolein, tetracycline, triclosan, fluoroquinolone antibiotic, macrolide, erythromycin A
Protein: PA3676 (Q9HXW4) - MexK - Pseudomonas aeruginosa - 12 TMS - Cell inner membrane / Multi-pass membrane protein
PMIDs: 10984043
Pfam: PF00873

2.A.6.2.18  The polycyclic aromatic hydrocarbon (phenanthrene; anthacene; fluoranthene)/drug (chloramphenicol; naldixic acid) exporter, EmhABC (Hearn et al., 2003; 2006)BacteriaEmhABC of Pseudomonas fluorescens EmhA (Q6V6X9) EmhB (Q6V6X8) EmhC (Q6V6X7)
Substrates: chloramphenicol, nalidixic acid, phenanthrene, fluoranthene
Proteins: Q6V6X7 - Outer membrane protein emhC - Pseudomonas fluorescens - 1 TMS - Membrane / Multi-pass membrane protein; Q6V6X8 - Inner membrane pump protein emhB - Pseudomonas fluorescens - 12 TMS - Membrane / Multi-pass membrane protein; Q6V6X9 - Membrane fusion protein emhA - Pseudomonas fluorescens - Membrane / Multi-pass membrane protein
PMIDs: 14563857
Pfam: PF00529, PF00873, PF02321

2.A.6.2.19  The multidrug efflux pump, EefABC (exports chloramphenicol, ciprofloxacin, erythromycin, tetracycline and doxycycline) (Masi et al., 2005). EefC exhibits low ionic selectivity (Masi et al., 2007).BacteriaEefABC of Enterobacter aerogenes EefA (MFP) (Q8GC84) EefB (RND) (Q8GC83) EefC (OMF) (Q8GC82)
Substrates: ion, ciprofloxacin, chloramphenicol, tetracycline, doxycycline, erythromycin A
Proteins: Q8GC82 - EefC outer membrane protein - Enterobacter aerogenes (Aerobacter aerogenes) - Membrane / Multi-pass membrane protein; Q8GC83 - EefB inner membrane protein - Enterobacter aerogenes (Aerobacter aerogenes) - 12 TMS; Q8GC84 - EefA lipoprotein precursor - Enterobacter aerogenes (Aerobacter aerogenes)
PMIDs: 15901719
Pfam: PF00529, PF00873, PF02321

2.A.6.2.20  The toxoflavin (a phytotoxin) exporter, ToxGHI (Kim et al., 2004)BacteriaToxGHI of Burkholderia glumae ToxG (MFP) (AAV52812) ToxH (RND) (AAV52813) ToxI (OMF) (AAV52814)
Proteins: Q4VSJ3 - ToxG; aka Probable RND efflux membrane-fusion protein - Burkholderia glumae (Pseudomonas glumae) - 1 TMS; Q4VSJ4 - ToxH; aka Probable RND efflux transporter - Burkholderia glumae (Pseudomonas glumae) - 12 TMS; Q4VSJ5 - ToxI; aka Putative outer membrane protein OprM - Burkholderia glumae (Pseudomonas glumae) - Membrane / Multi-pass membrane protein
Pfam: PF00529, PF00873, PF02321

2.A.6.2.21  The multidrug (aminoglycosides, β-lactams, fluoroquinolones, macrolides, chloramphenicol, tetracycline, erythromycin, ofloxacin, etc.) efflux pump, MexXY-OprM (Jeannot et al., 2005)Gram-negative bacteriaMexXT-OprM of Pseudomonas aeruginosa MexX, BAA34299 MexY, BAA34300 OprM, Q51487
Substrates: ofloxacin, ciprofloxacin, chloramphenicol, beta-lactam, carbapenemcarboxylic acid, imipenem, tetracycline, amino cyclitol glycoside, fluoroquinolone antibiotic, macrolide, erythromycin A
Proteins: oprM (Q51487) - Outer membrane protein OprM - Pseudomonas aeruginosa (strain ATCC 15692 / DSM 22644 / CIP 104116 / JCM 14847 / LMG 12228 / 1C / PRS 101 / PAO1) - Cell outer membrane / Lipid-anchor; Q9ZNG8 - MexY - Pseudomonas aeruginosa - 11 TMS - Cell outer membrane / Lipid-anchor; Q9ZNG9 - MexX - Pseudomonas aeruginosa
Structures: 1WP1, 3D5K, 4Y1K, 6IOK, 6IOL, 6TA5, 6TA6
PMIDs: 8226684, 10889211, 10984043, 7968531, 15253424, 8540696, 9401051, 9603892, 10952562, 11114896, 15507433, 15797729, 9925549
Pfam: PF02321, PF00529, PF00873